Flg: innate immunity interactions
Curated in InnateDB. Organism: Mus musculus.

- Cleavage reaction involving Cndp2 and Flg (protein cleavage; Cndp2 as enzyme, Flg as enzyme target). cleavage assay, PMID 7499312